Glutathione metabolism in an organism that the file does not name
Subsystem of Published model iMP429_fixed, a genome-scale metabolic model of an organism that the file does not name. It holds 1 reaction and 1 gene.
The model file names no subsystems; reactions are grouped by the subsystem or pathway that their identifiers have in BiGG, VMH, KEGG or MetaCyc, so a group may be only a fragment of its pathway.

- 2 Reduced glutathione + NADP+ <=> Oxidized glutathione + H+ + NADPH in the cytosol. glutathione disulfide reductase, encoded by stu0408.